Lipoteichoic acid biosynthesis in Streptococcus pyogenes serotype M2 (strain MGAS10270)

Class: Cell wall biogenesis

Member: D-alanine--D-alanyl carrier protein ligase, gene dltA (MGAS10270_Spy1129), UniProt Q1JGF0, EC 6.2.1.54
  holo-[D-alanyl-carrier protein] + D-alanine + ATP = D-alanyl-[D-alanyl-carrier protein] + AMP + diphosphate [RHEA:55132]
  Location: Cytoplasm
  Evidence for the pathway: by sequence model
Member: D-alanyl carrier protein, gene dltC (MGAS10270_Spy1127), UniProt Q1JGF2
  Location: Cytoplasm
  Function: Carrier protein involved in the D-alanylation of lipoteichoic acid (LTA). The loading of thioester-linked D-alanine onto DltC is catalyzed by D-alanine--D-alanyl carrier protein ligase DltA. The DltC-carried D-alanyl group is further transferred to cell membrane phosphatidylglycerol (PG) by forming an ester bond, probably catalyzed by DltD. D-alanylation of LTA plays an important role in modulating the properties of the cell wall in Gram-positive bacteria, influencing the net charge of the cell wall.
  Evidence for the pathway: by sequence model
